Ortholog: small nucleolar RNA SNORA73
KEGG ortholog K14908
Symbol: SNORA73, U17

Genes in model organisms:
- Homo sapiens (human): 124904362, 124904363, RNU105C, RNU105B, SNORA73B, SNORA73A
- Mus musculus (house mouse): Snora73a, Snora73b, Gm26448
- Rattus norvegicus (rat): Rnu105c, 120102608, 120103239, Snora73b
